Data on one enzyme class from the literature (BRENDA) (part 11 of 17)
Reaction: stearoyl-CoA + 2 ferrocytochrome b5 + O2 + 2 H+ = oleoyl-CoA + 2 ferricytochrome b5 + 2 H2O

IC50 (continued):
- 0.009999 mM for 4-[2-(dimethylamino)ethoxy]-3-(2-hydroxyethoxy)-N-[5-[3-(trifluoromethyl)benzyl]-1,3-thiazol-2-yl]benzamide (IC50 above 0.009999 mM); Homo sapiens [Uto 2009b]
- 0.009999 mM for [2-methoxy-5-([5-[3-(trifluoromethyl)benzyl]-1,3-thiazol-2-yl]carbamoyl)phenoxy]acetic acid (IC50 above 0.009999 mM, in 100 mM sodium phosphate, pH 7.4, at 37°C); Mus musculus [Uto 2009a]
- 0.01 mM for 2-(1-(4-fluorobenzyl)-5-oxo-1H-1,2,4-triazol-4(5H)-yl)-4-methyl-N-(piperidin-3-ylmethyl)thiazole-5-carboxamide trifluoroacetic acid salt (pH and temperature not specified in the publication); Mus musculus [Sun 2015]
- 0.01 mM for 3-[(2-oxo-2-[4-[2-(trifluoromethyl)phenoxy]piperidin-1-yl]ethyl)amino]-N-pentylpyridine-2-carboxamide (above); Homo sapiens [Zhao 2007]
- 0.01 mM for N,N-dimethyl-3-[(2-oxo-2-[4-[2-(trifluoromethyl)phenoxy]piperidin-1-yl]ethyl)amino]pyridine-2-carboxamide (above); Homo sapiens [Zhao 2007]
- 0.01 mM for N-[3-(tert-butylcarbamoyl)phenyl]-4-(2-chlorophenoxy)piperidine-1-carboxamide (above); Mus musculus, Homo sapiens [Xin 2008]
- 0.01 mM for N-[5-[3-(trifluoromethyl)benzyl]-1,3-thiazol-2-yl]naphthalene-2-carboxamide (IC50 above 0.01 mM, in 100 mM sodium phosphate, pH 7.4, at 37°C); Mus musculus [Uto 2009a]
- 0.01064 mM for 2-[4-(2-bromo-5-fluorophenoxy)piperidin-1-yl]-1,3-benzothiazole (pH and temperature not specified in the publication); Homo sapiens [Ramtohul 2011]
- 0.0116 mM for N-[3-(3,4-dichlorobenzyl)-4-oxo-3,4-dihydroquinazolin-6-yl]-3-hydroxypropanamide; Homo sapiens, Rattus norvegicus [Koltun 2009b]
- 0.0133 mM for [2-[4-(benzyloxy)phenyl]-1H-benzimidazol-5-yl][2-(trifluoromethyl)phenyl]methanone (pH and temperature not specified in the publication); Rattus norvegicus [Matter 2013]
- 0.01379 mM for N-[2-[2-(4-methoxyphenyl)-3-oxo-6-([[6-(trifluoromethyl)pyridin-2-yl]methyl]amino)pyrido[2,3-b]pyrazin-4(3H)-yl]ethyl]acetamide; Rattus norvegicus [Koltun 2009a]
- 0.014 mM for 4-(6-fluoro-2,3-dihydro-1H-indol-1-yl)-N-(6-hydroxy-4,5,6,7-tetrahydro-1,3-benzothiazol-2-yl)piperidine-1-carboxamide (pH and temperature not specified in the publication); Rattus norvegicus [Yang 2013]
- 0.0158 mM for [2-[4-(benzyloxy)phenyl]-1H-benzimidazol-5-yl](phenyl)methanone (pH and temperature not specified in the publication); Rattus norvegicus [Matter 2013]
- 0.0166 mM for N-(cyclopropylmethyl)-2-(4-phenoxyphenyl)-1H-benzimidazole-5-carboxamide (pH and temperature not specified in the publication); Rattus norvegicus [Matter 2013]
- 0.0176 mM for N-(2-[6-[(3-fluorobenzyl)amino]-2-(4-methoxyphenyl)-3-oxopyrido[2,3-b]pyrazin-4(3H)-yl]ethyl)acetamide; Rattus norvegicus [Koltun 2009a]
- 0.018 mM for 4-(6-fluoro-2,3-dihydro-1H-indol-1-yl)-N-(4-oxo-4,5,6,7-tetrahydropyrazolo[1,5-a]pyrazin-2-yl)piperidine-1-carboxamide (pH and temperature not specified in the publication); Rattus norvegicus [Yang 2013]
- 0.02 mM for 4-(6-fluoro-2,3-dihydro-1H-indol-1-yl)-N-[4-(2-hydroxyethyl)-1,3-thiazol-2-yl]piperidine-1-carboxamide (pH and temperature not specified in the publication); Rattus norvegicus [Yang 2013]
- 0.02-2 mM for N-(5-carbamoyl-1,3-thiazol-2-yl)-4-(6-fluoro-2,3-dihydro-1H-indol-1-yl)piperidine-1-carboxamide (pH and temperature not specified in the publication); Rattus norvegicus [Yang 2013]
- 0.0216 mM for N-(3-methylbutyl)-2-(4-phenoxyphenyl)-1H-benzimidazole-5-carboxamide (pH and temperature not specified in the publication); Rattus norvegicus [Matter 2013]
- 0.02434 mM for 3-[2-[4-(2-bromo-5-fluorophenoxy)piperidin-1-yl]-7-oxo-6,7-dihydro[1,3]thiazolo[4,5-d]pyrimidin-5-yl]propanoic acid (pH and temperature not specified in the publication); Homo sapiens [Ramtohul 2011]
- 0.0249 mM for N-(2-cyclopropylethyl)-2-(4-phenoxyphenyl)-1H-benzimidazole-5-carboxamide (pH and temperature not specified in the publication); Rattus norvegicus [Matter 2013]
- 0.026 mM for 4-(6-fluoro-2,3-dihydro-1H-indol-1-yl)-N-(4-methyl-1,3-thiazol-2-yl)piperidine-1-carboxamide (pH and temperature not specified in the publication); Rattus norvegicus [Yang 2013]
- 0.0272 mM for N-methyl-2-[4-[2-(trifluoromethyl)phenoxy]phenyl]-1H-benzimidazole-5-carboxamide (pH and temperature not specified in the publication); Rattus norvegicus [Matter 2013]
- 0.0283 mM for 2-(4-phenoxyphenyl)-N-(2-phenylethyl)-1H-benzimidazole-5-carboxamide (pH and temperature not specified in the publication); Rattus norvegicus [Matter 2013]
- 0.029 mM for 4-(6-fluoro-2,3-dihydro-1H-indol-1-yl)-N-(4,5,6,7-tetrahydro[1,3]thiazolo[5,4-c]pyridin-2-yl)piperidine-1-carboxamide (pH and temperature not specified in the publication); Rattus norvegicus [Yang 2013]
- 0.03 mM for (2R)-N-[3-(3,4-dichlorobenzyl)-4-oxo-3,4-dihydroquinazolin-6-yl]-2-hydroxypropanamide (IC50 above 0.03 mM); Homo sapiens, Rattus norvegicus [Koltun 2009b]
- 0.03 mM for (2S)-N-[3-(3,4-dichlorobenzyl)-4-oxo-3,4-dihydroquinazolin-6-yl]-2-hydroxypropanamide (IC50 above 0.03 mM); Homo sapiens, Rattus norvegicus [Koltun 2009b]
- 0.03 mM for 3-[([4-[2-(acetylamino)ethyl]-2-(4-methoxyphenyl)-3-oxo-3,4-dihydropyrido[2,3-b]pyrazin-6-yl]amino)methyl]benzoic acid (IC50 above 0.03 mM); Rattus norvegicus [Koltun 2009a]
- 0.03 mM for 3-[3-oxo-2-pyridin-3-yl-6-[[3-(trifluoromethyl)benzyl]amino]pyrido[2,3-b]pyrazin-4(3H)-yl]propanamide; Rattus norvegicus [Koltun 2009a]
- 0.03 mM for benzyl [3-(2,4-dichlorobenzyl)-4-oxo-3,4-dihydroquinazolin-6-yl]carbamate (IC50 above 0.03 mM); Homo sapiens, Rattus norvegicus [Koltun 2009b]
- 0.03 mM for N-[2-[2-(4-methoxyphenyl)-6-[[(5-methylisoxazol-3-yl)methyl]amino]-3-oxopyrido[2,3-b]pyrazin-4(3H)-yl]ethyl]acetamide (IC50 above 0.03 mM); Rattus norvegicus [Koltun 2009a]
- 0.037 mM for N-(2-cyclopropylethyl)-2-(4-[[2-(trifluoromethyl)phenyl]carbonyl]piperazin-1-yl)-1,3-thiazole-5-carboxamide; Rattus norvegicus [Li 2009a]
- 0.0383 mM for ethyl 2-[4-[2-(trifluoromethyl)phenoxy]phenyl]-1H-benzimidazole-5-carboxylate (pH and temperature not specified in the publication); Rattus norvegicus [Matter 2013]
- 0.041 mM for methyl 8-methoxy-8-(2-octylcycloprop-1-en-1-yl)octanoate (in 0.1 M potassium phosphate buffer pH 7.2, at 37°C); Plasmodium falciparum [Gratraud 2009]
- 0.052 mM for 4-(6-fluoro-2,3-dihydro-1H-indol-1-yl)-N-[4-(hydroxymethyl)-1,3-thiazol-2-yl]piperidine-1-carboxamide (pH and temperature not specified in the publication); Rattus norvegicus [Yang 2013]
- 0.08 mM for methyl 9-(2-octylcycloprop-1-en-1-yl)nonanoate (in 0.1 M potassium phosphate buffer pH 7.2, at 37°C); Plasmodium falciparum [Gratraud 2009]
- 0.082 mM for 4-(6-fluoro-2,3-dihydro-1H-indol-1-yl)-N-(5-methyl-1,3-thiazol-2-yl)piperidine-1-carboxamide (pH and temperature not specified in the publication); Rattus norvegicus [Yang 2013]
- 0.087 mM for methyl sterculate (in 0.1 M potassium phosphate buffer pH 7.2, at 37°C); Plasmodium falciparum [Gratraud 2009]
- 0.088 mM for 4-(6-fluoro-2,3-dihydro-1H-indol-1-yl)-N-[5-(hydroxymethyl)-1,3-thiazol-2-yl]piperidine-1-carboxamide (pH and temperature not specified in the publication); Rattus norvegicus [Yang 2013]
- 0.093 mM for 4-(6-fluoro-2,3-dihydro-1H-indol-1-yl)-N-[5-(methylcarbamoyl)-1,3-thiazol-2-yl]piperidine-1-carboxamide (pH and temperature not specified in the publication); Rattus norvegicus [Yang 2013]
- 0.096 mM for 4-(6-fluoro-2,3-dihydro-1H-indol-1-yl)-N-[5-(hydroxyacetyl)-4,5,6,7-tetrahydro[1,3]thiazolo[5,4-c]pyridin-2-yl]piperidine-1-carboxamide (pH and temperature not specified in the publication); Rattus norvegicus [Yang 2013]
- 0.1 mM for 6-(4-[[2-(trifluoromethyl)phenyl]carbonyl]piperazin-1-yl)pyridazine-3-carboxylic acid (IC50 above 0.1 mM); Rattus norvegicus [Li 2009a]
- 0.1 mM for [2-(biphenyl-4-yl)-1H-benzimidazol-5-yl](phenyl)methanone (IC50 above 0.1 mM, pH and temperature not specified in the publication); Rattus norvegicus [Matter 2013]
- 0.1 mM for [4-(5-benzoyl-1H-benzimidazol-2-yl)phenyl][2-(trifluoromethyl)phenyl]methanone (IC50 above 0.1 mM, pH and temperature not specified in the publication); Rattus norvegicus [Matter 2013]
- 0.1 mM for N-(2-cyclopropylethyl)-2-(4-[[2-(trifluoromethyl)phenyl]carbonyl]piperazin-1-yl)-1,3-thiazole-4-carboxamide (IC50 above 0.1 mM); Rattus norvegicus [Li 2009a]
- 0.1 mM for N-(3-phenylpropyl)-2-[4-[2-(trifluoromethyl)phenoxy]phenyl]-1H-benzimidazole-5-carboxamide (pH and temperature not specified in the publication); Rattus norvegicus [Matter 2013]
- 0.14 mM for 4-(1,2-benzoxazol-3-yl)-N-(4-methyl-1,3-thiazol-2-yl)piperidine-1-carboxamide (pH and temperature not specified in the publication); Rattus norvegicus [Yang 2013]
- 0.151 mM for 4-(2,3-dihydro-1H-indol-1-yl)-N-[3-(methylcarbamoyl)phenyl]piperidine-1-carboxamide (pH and temperature not specified in the publication); Rattus norvegicus [Yang 2013]
- 0.153 mM for 4-(2,3-dihydro-1H-indol-1-yl)-N-(4-methyl-1,3-thiazol-2-yl)piperidine-1-carboxamide (pH and temperature not specified in the publication); Rattus norvegicus [Yang 2013]
- 0.167 mM for methyl malvalate (in 0.1 M potassium phosphate buffer pH 7.2, at 37°C); Plasmodium falciparum [Gratraud 2009]
- 0.17 mM for 4-(1H-indol-1-yl)-N-[3-(methylcarbamoyl)phenyl]piperidine-1-carboxamide (pH and temperature not specified in the publication); Rattus norvegicus [Yang 2013]
- 0.2 mM for stearoyl-CoA (at 37°C); Sus scrofa [Reh 2008]
- 0.204 mM for N-(6,7-dihydro-4H-pyrano[4,3-d][1,3]thiazol-2-yl)-4-(6-fluoro-2,3-dihydro-1H-indol-1-yl)piperidine-1-carboxamide (pH and temperature not specified in the publication); Rattus norvegicus [Yang 2013]
- 0.229 mM for potassium hexacyanoferrate (at 37°C); Sus scrofa [Reh 2008]
- 0.3 mM for potassium cyanide (at 37°C); Sus scrofa [Reh 2008]
- 0.347 mM for 4-(6-fluoro-2,3-dihydro-1H-indol-1-yl)-N-(4,5,6,7-tetrahydro-1,3-benzothiazol-2-yl)piperidine-1-carboxamide (pH and temperature not specified in the publication); Rattus norvegicus [Yang 2013]
- 0.491 mM for 4-(3,4-dihydroquinolin-1(2H)-yl)-N-(4-methyl-1,3-thiazol-2-yl)piperidine-1-carboxamide (pH and temperature not specified in the publication); Rattus norvegicus [Yang 2013]
- 0.538 mM for 4-(1H-indol-1-yl)-N-(4-methyl-1,3-thiazol-2-yl)piperidine-1-carboxamide (pH and temperature not specified in the publication); Rattus norvegicus [Yang 2013]
- 0.682 mM for N-(4-carbamoyl-1,3-thiazol-2-yl)-4-(6-fluoro-2,3-dihydro-1H-indol-1-yl)piperidine-1-carboxamide (pH and temperature not specified in the publication); Rattus norvegicus [Yang 2013]
- 10 mM for 6-(3-bromobenzyl)-5,7-dimethyl-N-(tetrahydrofuran-2-ylmethyl)pyrazolo[1,5-a]pyrimidine-3-carboxamide (IC50 below 10 mM); Rattus norvegicus [Liu 2009]
- 10 mM for N-(2-amino-2-oxoethyl)-6-(2,3-dichlorobenzyl)pyrazolo[1,5-a]pyrimidine-3-carboxamide (IC50 below 10 mM); Rattus norvegicus [Liu 2009]

KM:
- substrates with 14-19 carbon fatty acyl chains show similar Km values of 0.0045-0.005 mM; Rattus norvegicus [Strittmatter 1978]
- 0.001 mM for FAD; Mycolicibacterium phlei [Fulco 1964]
- 0.0025 mM for FMN; Mycolicibacterium phlei [Fulco 1964]
- 0.003 mM for NADH; Bos taurus [McDonald 1973]
- 0.0033 mM for stearoyl-CoA; Sus scrofa [Ghesquier 1983]
- 0.025 mM for stearoyl-CoA; Bos taurus [McDonald 1973]
- 0.038 mM for NADPH; Fusarium oxysporum [Wilson 1978]
- 0.0566 mM for stearoyl-CoA (in 0.1 M potassium phosphate buffer pH 7.2, at 37°C); Plasmodium falciparum [Gratraud 2009]
- 0.089 mM for NADH; Fusarium oxysporum [Wilson 1978]
- 0.8 mM for NADPH; Mycolicibacterium phlei [Fulco 1964]

kcat:
- 0.0000019 s-1 for N-hydroxy-benzenecarboximidamide (at 37°C); Sus scrofa [Reh 2008]
- 0.35 s-1 for stearoyl-CoA (25°C); Rattus norvegicus [Strittmatter 1974]
- 0.35 s-1 for stearoyl-CoA (fatty acyl-CoA substrates with chain length of 14-19 carbon atoms show similar turnover number of about 22); Rattus norvegicus [Strittmatter 1978]

Specific activity:
- 10fold suppression in 24 microg/day leptin-treated ob/ob mice with or without exogenous insulin treatment; Mus musculus [Biddinger 2006]
- 14C-labeled steaoryl-CoA as substrate, microsomal fraction, similar desaturase activity of hSCD5 and GFP-hSCD5, thin layer chromatography; Homo sapiens [Wang 2005]
- 14C-labeled stearoyl-CoA as substrate, microsomal fraction, similar desaturase activity of hSCD1 and GFP-hSCD1, thin layer chromatography; Homo sapiens [Wang 2005]
- 40% increase in enzyme activity in hepatic microsomes in tristearin-fed compared with trioleate-fed mice; Mus musculus [Sampath 2007]
- Angus and Wagyu steers consuming high-roughage diets exhibit large differences in adipose tissue fatty acid composition, but there are no differences in terminal measures of SCD activity or gene expression; Bos taurus [Chung 2007]
- SCD enzyme activities in interfascicular and subcutaneous adipose tissue, duodenal mucosal cells and liver are not affected by dietary whole cottonseed or grain source; Bos taurus [Archibeque 2005]
- SV40-transformed WI38 fibroblasts exhibit a 2.2fold higher enzyme activity compared to normal WI38 cells; Homo sapiens [Scaglia 2005a]
- Sprague-Dawley rats are food restricted at 50% of their spontaneous food intake for 2 weeks and than are refeeded, enzyme activity is significantly elevated at the end of 2 weeks of semistarvation, +72%, and remains higher on day 7 of refeeding, +44%; Rattus norvegicus [Mainieri 2006]
- a reduced protein diet increases enzyme activity; Sus scrofa [Dobrzyn 2006b]
- a reduced protein diet significantly increases protein expression and activity in muscle but not in subcutaneous adipose tissue; Sus scrofa [Doran 2006]
- administering CoEDTA, ytterbium acetate and chromium-mordanted straw decrease in milk cis-9 10:1/10:0, cis-9 12:1/12:0, cis-9 14:1/14:0, cis-9 16:1/16:0, cis-9 17:1/17:0, cis-9 18:1/18:0 and cis-9,trans-11 conjugated linoleic acid/trans-11 18:1 concentration rations of 44.6,52.7, 58.7, 36.8, 37.2, 44.3 and 43.0%, cowsare fed with incremental levels of fish oil; Bos taurus [Shingfield 2006]
- antisense oligodeoxynucleotide-mediated inhibition SCD1 in C57BL/6J mice results in resistance to high-fat diet-induced obesity and hepatic steatosis, also lower levels of postprandial glucose and insulin, increased oxygen consumption, increased physical activity and reduced lipogenic gene expression; Mus musculus [Flowers 2006]
- cold induces an 8 to 10fold increase in specific activity; Cyprinus carpio [Tiku 1996]
- enzyme activities of 33 to 39 nmol/g tissue/7 min in subcutaneous adipose tissue, 61 to 89 nmol/g tissue/7 min in interfascicular adipose tissue, 118 to 141 nmol/g tissue/7 min in duodenal mucosal cells and 9 to 21 nmol/g tissue/7 min in liver of Angus steers fed with whole cottonseed or grain source, respectively; Bos taurus [Archibeque 2005]
- enzyme activity and fatty acid composition in response to different feeding conditions, overview, stearoyl-CoA desaturase activity in the s.c. adipose from the tail-head region do not differ among corn oil supplementation levels. Similarly, SCD mRNA level do not differ among oilsupplementation levels; Bos taurus [Pavan 2007]
- enzyme activity decreases by 50% in the liver after treatment with Scd1 sequence-specific antisense oligodeoxynucleotide compared with animals treated with scrambled antisense oligodeoxynucleotide; Rattus norvegicus [Gutierrez-Juarez 2006]
- enzyme activity in interfascicular adipose tissue ranges from 14.4 to 23.9, in subcutaneous adipose tissue from 32.5 to 44.4, in duodenal mucosal cells from 4.34 to 5.29 and in liver from 0.342 to 0.786 nmol/mg protein/7 min under diets based on corn, flaxseed, sorghum or whole cotton seed, respectively; Bos taurus [Archibeque 2005]
- enzyme activity in interfascicular and subcutaneous adipose tissues, or in duodendal mucosal cells and liver is not affected by diets based on corn, flaxseed, sorghum or whole cottonseed; Bos taurus [Archibeque 2005]
- enzyme activity increased by HF feeding and decreased after treatment with Scd1 sequence-specific antisense oligodeoxynucleotide compared with animals treated with scrambled antisense oligodeoxynucleotide; Mus musculus [Gutierrez-Juarez 2006]
- enzyme activity is highest in microsomes from cells grown at 37°C and lowest in cells grown at 15°C; Fusarium oxysporum [Wilson 1978]
- enzyme activity is reduced by feeding 2.5% and 5% conjugated linoleic acid; Gallus gallus [Shang 2005]
- fasting reduces hepatic SCD1 protein expression and activity, and refeeding a high-carbohydrate or a high-sucrose diet increases both; Mus musculus [Dobrzyn 2006a]
- fatty acid compositions in presence and absence of inhibitors; Homo sapiens [Yee 2008]
- higher enzyme activity in subcutaneous adipose tissue from long-fed than in short-fed steers; Bos taurus [Chung 2007]
- incubation of A-549 cells with 25 microM C6-ceramide for 6 h and 24 h leads to a 45% and 25% decrease in enzyme activity; Homo sapiens [Scaglia 2005a]
- indirect measurement of SCD activity by plasma palmitoleic acid content determination of 138 samples, plasma triglycerides and fatty acid compositions, overview; Homo sapiens [Paillard 2008]
- induction of apoptosis with 40 microM etoposide leads to a 20% decrease in enzyme activity in SV40-transformed WI38 fibroblasts compared to normal WI38 fibroblasts, which are resistant to etoposide-induced apoptosis; Homo sapiens [Scaglia 2005a]
- long-term glucose oversupply induces rapid increase in SCD expression and enzyme activity; Rattus norvegicus [Dobrzyn 2006b]
- maximal activity at a concentration of 0.03 mM stearoyl-CoA; Rattus norvegicus [Scott 1979]
- mean SCD1 enzyme activity is 2.1fold higher in muscle microsomes prepared from obese compred to lean donors, microsomal preparations from rectus abdominus muscle; Homo sapiens [Hulver 2005]
- short time (3 weeks) of sucrose feeding decreases mRNA level and enzyme activity, whereas long term (6 months) of sucrose feeding increases enzyme activity and mRNA level; Rattus norvegicus [Dobrzyn 2006b]
- 0.0002 µmol/min/mg (129S6/SvEvTac mice under low-fat diet, liver microsomes, stearoyl-CoA as substrate); Mus musculus [Biddinger 2005]
- 0.0002375 µmol/min/mg; Picea glauca [Marillia 2002]
- 0.0004 µmol/min/mg; Bos taurus [McDonald 1973]
- 0.0004 µmol/min/mg (129S6/SvEvTac mice under high-fat diet, liver microsomes, stearoyl-CoA as substrate); Mus musculus [Biddinger 2005]
- 0.00044 µmol/min/mg (enzyme of cells grown at 37°C); Fusarium oxysporum [Wilson 1978]
- 0.0009 µmol/min/mg; Sus scrofa [Ghesquier 1983]
- 0.0011 µmol/min/mg (C57Bl/B6 mice under low-fat diet, liver microsomes, stearoyl-CoA as substrate); Mus musculus [Biddinger 2005]
- 0.0016 µmol/min/mg (C57Bl/B6 mice under high-fat diet, liver microsomes, stearoyl-CoA as substrate); Mus musculus [Biddinger 2005]
- 0.0023 µmol/min/mg (fed microsomes); Rattus norvegicus [Oshino 1971]
- 0.0079 µmol/min/mg (induced microsomes); Rattus norvegicus [Oshino 1971]
- 0.0315 µmol/min/mg; Rattus norvegicus [Jeffcoat 1977a]
- 0.1 µmol/min/mg; Gallus gallus [Prasad 1979]
- 0.11 µmol/min/mg; Gallus gallus [Joshi 1981]
- 0.24-0.36 µmol/min/mg; Rattus norvegicus [Strittmatter 1974]
- 0.325 µmol/min/mg; Rattus norvegicus [Strittmatter 1978]
- 0.8 µmol/min/mg; Arabidopsis sp. [Kachroo 2001]

Function:
- a second transmembrane domain integrated in the membrane seems to be critical for desaturase activity; Tigriopus kingsejongensis [Jung 2016]
- in SCD3, Ile112, Glu113, Ser292 and Met293 line the distal end of the substrate binding channel, Val119 is near the position of double bond formation, while Asp281 and Pro282 are on the cytoplasmic surface opposite to the CoA binding site; Mus musculus [Bai 2015]
- lipid and ceramide content analysis in untreated and inhibitor-treated ARPE-19 cells, overview; Homo sapiens [Poliakov 2017]
- stearoyl-CoA desaturase-1 (SCD1) expression level significantly decreases in the kidneys of high-fat diet (HFD)-induced diabetic mice, compared with non-diabetic mice; Mus musculus [Iwai 2016]
- structure-function analysis and catalytic mechanism of SCD-1, overview. SCD-1 consists of a cytosolic domain containing a di-metal active center and four alpha-helices forming a tight hydrophobic core, which is situated in the endoplasmic reticulum membrane. Acyl-CoA substrates bind to the surface of the cytoplasmic domain by forming multiple hydrogen bonds via the adenosine group, the panthothenate group and the carbonyl-group of the fatty acid. The substrate is fixed by ionic interactions between the phosphates of CoA and a positively charged surface of the enzyme and by a cation-Pi-interaction between adenosine and Lys194. The acyl-chain enters a hydrophobic tunnel extending to the interface of the cytoplasmic and transmembrane domain. The substrate tunnel has a kink, which is considered to hold the substrate and thereby determining regiospecificity of the enzyme and cis-conformation of the product. The catalytic center for dehydrogenation is located adjacent to the kink in the hydrophobic tunnel and adjacent to carbons 9 and 10 of stearoyl-CoA; Mus musculus [Koeberle 2016]
- structure-function analysis and catalytic mechanism of SCD-1, overview. SCD-1 consists of a cytosolic domain containing a di-metal active center and four alpha-helices forming a tight hydrophobic core, which is situated in the endoplasmic reticulum membrane. Acyl-CoA substrates bind to the surface of the cytoplasmic domain by forming multiple hydrogen bonds via the adenosine group, the panthothenate group and the carbonyl-group of the fatty acid. The substrate is fixed by ionic interactions between the phosphates of CoA and a positively charged surface of the enzyme and by a cation-Pi-interaction between adenosine and Lys194. The acyl-chain enters a hydrophobic tunnel extending to the interface of the cytoplasmic and transmembrane domain. The substrate tunnel has a kink, which is considered to hold the substrate and thereby determining regiospecificity of the enzyme and cis-conformation of the product. The catalytic center for dehydrogenation is located adjacent to the kink in the hydrophobic tunnel and adjacent to carbons 9 and 10 of stearoyl-CoA. Active site structure; Homo sapiens [Koeberle 2016]
- the structure of isozyme SCD1 shows a fold comprising four transmembrane helices capped by a cytosolic domain, and a plausible pathway for lateral substrate access and product egress. The acyl chain of the bound stearoyl-CoA is enclosed in a tunnel buried in the cytosolic domain, and the geometry of the tunnel and configuration of the bound acyl chain provide a structural basis for the regioselectivity and stereospecificity of the desaturation reaction. The dimetal center is coordinated by a unique configuration of nine conserved histidine residues that implies a potentially distinct metal center and mechanism for oxygen activation, isozyme SCD1 structure analysis and modelling, overview. In SCD1, Ala108, Leu109, Ala288 and Val289 line the distal end of the substrate binding channel, Ala115 is near the position of double bond formation, while Gln277 and Ser278 are on the cytoplasmic surface opposite to the CoA binding site. Structural role of Arg249; Mus musculus [Bai 2015]
- evolution (isozymes SCD1 and SCD3 share 89% primary sequence identity, but they yield remarkably different total fatty acid profiles in the recombinant yeast host cells, likely reflecting differences in their preferences for reaction with 16:0 and 18:0 substrates); Mus musculus [Bai 2015]
- malfunction (alterations in expression reported in several prevalent metabolic diseases, such as diabetes, obesity and atherosclerosis); Homo sapiens [Igal 2010]
- malfunction (chemical SCD1 inhibition in the presence of stearic acid results in a significant induction of apoptosis in cumulus cells of matured cumulus-oocyte complexes. SCD1 inhibition does not affect the levels of palmitic acid and its desaturated form, palmitoleic acid); Bos taurus [Aardema 2017]

Enzyme: EC 1.14.19.1: stearoyl-CoA 9-desaturase.

References:
[Fulco 1964] Fulco, A.J.; Bloch, K. Cofactor requirements for the formation of DELTA9-unsaturated fatty acids in Mycobacterium phlei (1964), J. Biol. Chem., 239, 993-997.
[Oshino 1971] Oshino, N.; Imai, Y.; Sato, R. A function of cytochrome b5 in fatty acid desaturation by rat liver microsomes (1971), J. Biochem., 69, 155-167.
[Strittmatter 1974] Strittmatter, P.; Spatz, L.; Corcoran, D.; Rogers, M.J.; Setlow, B.; Redline, R. Purification and properties of rat liver microsomal stearyl coenzyme A desaturase (1974), Proc. Natl. Acad. Sci. USA, 71, 4565-4569.
[Joshi 1981] Joshi, V.C.; Prasad, M.R.; Sreekrishna, K. Terminal enzyme of stearoyl-CoA desaturation from chicken liver (1981), Methods Enzymol., 71, 252-258.
[Strittmatter 1978] Strittmatter, P.; Enoch, H.G. Purification of stearyl-CoA desaturase from liver (1978), Methods Enzymol., 52, 188-193.
[Wilson 1978] Wilson, A.C.; Miller, R.W. Growth temperature-dependent stearoyl coenzyme A desaturase activity of Fusarium oxysporum microsomes (1978), Can. J. Biochem., 56, 1109-1114.
[Scott 1979] Scott, W.; Foote, J.L. The inhibition of stearoyl-coenzyme A desaturase by phenyllactate and phenylpyruvate (1979), Biochim. Biophys. Acta, 573, 197-200.
[Jeffcoat 1977a] Jeffcoat, R.; Brawn, P.R.; Safford, R.; James, A.T. Properties of rat liver microsomal stearoyl-coenzyme A desaturase (1977), Biochem. J., 161, 431-437.
[Prasad 1979] Prasad, M.R.; Joshi, V.C. Purification and properties of hen liver microsomal terminal enzyme involved in stearoyl coenzyme A desaturation and its quantitation in neonatal chicks (1979), J. Biol. Chem., 254, 6362-6369.
[Ghesquier 1983] Ghesquier, D.; Carreau, J.P.; Robert, J.C.; Abastado, M.; Cheret, A.M.; Lewin, M.J.M. Cytochrome b5-dependent DELTA9 desaturation of fatty acids in gastric microsomes (1983), Biochim. Biophys. Acta, 751, 349-354.
[McDonald 1973] McDonald, T.M.; Kinsella, J.E. Stearyl-CoA desaturase of bovine mammary microsomes (1973), Arch. Biochem. Biophys., 156, 223-231.
[Marillia 2002] Marillia, E.F.; Giblin, E.M.; Covello, P.S.; Taylor, D.C. A desaturase-like protein from white spruce is a DELTA9 desaturase (2002), FEBS Lett., 526, 49-52.
[Tiku 1996] Tiku, P.E.; Gracey, A.Y.; Macartney, A.I.; Beynon, R.J.; Cossins, A.R. Cold-induced expression of DELTA9-desaturase in carp by transcriptional and posttranslational mechanisms (1996), Science, 271, 815-818.
[Kachroo 2001] Kachroo, P.; Shanklin, J.; Shah, J.; Whittle, E.J.; Klessig, D.F. A fatty acid desaturase modulates the activation of defense signaling pathways in plants (2001), Proc. Natl. Acad. Sci. USA, 98, 9448-9453.
[Wang 2005] Wang, J.; Yu, L.; Schmidt, R.E.; Su, C.; Huang, X.; Gould, K.; Cao, G. Characterization of HSCD5, a novel human stearoyl-CoA desaturase unique to primates (2005), Biochem. Biophys. Res. Commun., 332, 735-742.
[Scaglia 2005a] Scaglia, N.; Caviglia, J.M.; Igal, R.A. High stearoyl-CoA desaturase protein and activity levels in simian virus 40 transformed-human lung fibroblasts (2005), Biochim. Biophys. Acta, 1687, 141-151.
[Doran 2006] Doran, O.; Moule, S.K.; Teye, G.A.; Whittington, F.M.; Hallett, K.G.; Wood, J.D. A reduced protein diet induces stearoyl-CoA desaturase protein expression in pig muscle but not in subcutaneous adipose tissue: relationship with intramuscular lipid formation (2006), Br. J. Nutr., 95, 609-617.
[Hulver 2005] Hulver, M.W.; Berggren, J.R.; Carper, M.J.; Miyazaki, M.; Ntambi, J.M.; Hoffman, E.P.; Thyfault, J.P.; Stevens, R.; Dohm, G.L.; Houmard, J.A.; Muoio, D.M. Elevated stearoyl-CoA desaturase-1 expression in skeletal muscle contributes to abnormal fatty acid partitioning in obese humans (2005), Cell Metab., 2, 251-261.
[Biddinger 2005] Biddinger, S.B.; Almind, K.; Miyazaki, M.; Kokkotou, E.; Ntambi, J.M.; Kahn, C.R. Effects of diet and genetic background on sterol regulatory element-binding protein-1c, stearoyl-CoA desaturase 1, and the development of the metabolic syndrome (2005), Diabetes, 54, 1314-1323.
[Biddinger 2006] Biddinger, S.B.; Miyazaki, M.; Boucher, J.; Ntambi, J.M.; Kahn, C.R. Leptin suppresses stearoyl-CoA desaturase 1 by mechanisms independent of insulin and sterol regulatory element-binding protein-1c (2006), Diabetes, 55, 2032-2041.
[Dobrzyn 2006a] Dobrzyn, P.; Dobrzyn, A. Stearoyl-CoA desaturase: a new therapeutic target of liver steatosis (2006), Drug Develop. Res., 67, 643-650.
[Mainieri 2006] Mainieri, D.; Summermatter, S.; Seydoux, J.; Montani, J.P.; Rusconi, S.; Russell, A.P.; Boss, O.; Buchala, A.J.; Dulloo, A.G. A role for skeletal muscle stearoyl-CoA desaturase 1 in control of thermogenesis (2006), FASEB J., 20, 1751-1753.
[Archibeque 2005] Archibeque, S.L.; Lunt, D.K.; Gilbert, C.D.; Tume, R.K.; Smith, S.B. Fatty acid indices of stearoyl-CoA desaturase do not reflect actual stearoyl-CoA desaturase enzyme activities in adipose tissues of beef steers finished with corn-, flaxseed-, or sorghum-based diets (2005), J. Anim. Sci., 83, 1153-1166.
[Chung 2007] Chung, K.Y.; Lunt, D.K.; Kawachi, H.; Yano, H.; Smith, S.B. Lipogenesis and stearoyl-CoA desaturase gene expression and enzyme activity in adipose tissue of short- and long-fed Angus and Wagyu steers fed corn- or hay-based diets (2007), J. Anim. Sci., 85, 380-387.
[Sampath 2007] Sampath, H.; Miyazaki, M.; Dobrzyn, A.; Ntambi, J.M. Stearoyl-CoA desaturase-1 mediates the pro-lipogenic effects of dietary saturated fat (2007), J. Biol. Chem., 282, 2483-2493.
[Flowers 2006] Flowers, M.T.; Miyazaki, M.; Liu, X.; Ntambi, J.M. Probing the role of stearoyl-CoA desaturase-1 in hepatic insulin resistance (2006), J. Clin. Invest., 116, 1478-1481.
[Gutierrez-Juarez 2006] Gutierrez-Juarez, R.; Pocai, A.; Mulas, C.; Ono, H.; Bhanot, S.; Monia, B.P.; Rossetti, L. Critical role of stearoyl-CoA desaturase-1 (SCD1) in the onset of diet-induced hepatic insulin resistance (2006), J. Clin. Invest., 116, 1686-1695.
[Shingfield 2006] Shingfield, K.J.; Toivonen, V.; Vanhatalo, A.; Huhtanen, P.; Griinari, J.M. Short communication: indigestible markers reduce the mammary DELTA9-desaturase index and alter the milk fatty acid composition in cows (2006), J. Dairy Sci., 89, 3006-3010.
[Dobrzyn 2006b] Dobrzyn, A.; Dobrzyn, P. Stearoyl-CoA desaturase - a new player in skeletal muscle metabolism regulation (2006), J. Physiol. Pharmacol., 57 Suppl 10, 31-42.
[Shang 2005] Shang, X.G.; Wang, F.L.; Li, D.F.; Yin, J.D.; Li, X.J.; Yi, G.F. Effect of dietary conjugated linoleic acid on the fatty acid composition of egg yolk, plasma and liver as well as hepatic stearoyl-coenzyme A desaturase activity and gene expression in laying hens (2005), Poult. Sci., 84, 1886-1892.
[Zhao 2007] Zhao, H.; Serby, M.D.; Smith, H.T.; Cao, N.; Suhar, T.S.; Surowy, T.K.; Camp, H.S.; Collins, C.A.; Sham, H.L.; Liu, G. Discovery of 1-(4-phenoxypiperidin-1-yl)-2-arylaminoethanone stearoyl-CoA desaturase 1 inhibitors (2007), Bioorg. Med. Chem. Lett., 17, 3388-3391.
[Xin 2008] Xin, Z.; Zhao, H.; Serby, M.D.; Liu, B.; Liu, M.; Szczepankiewicz, B.G.; Nelson, L.T.; Smith, H.T.; Suhar, T.S.; Janis, R.S.; Cao, N.; Camp, H.S.; Collins, C.A.; Sham, H.L.; Surowy, T.K.; Liu, G. Discovery of piperidine-aryl urea-based stearoyl-CoA desaturase 1 inhibitors (2008), Bioorg. Med. Chem. Lett., 18, 4298-4302.
[Pavan 2007] Pavan, E.; Duckett, S.K. Corn oil supplementation to steers grazing endophyte-free tall fescue. II. Effects on longissimus muscle and subcutaneous adipose fatty acid composition and stearoyl-CoA desaturase activity and expression (2007), J. Anim. Sci., 85, 1731-1740.
[Yee 2008] Yee, J.K.; Mao, C.S.; Hummel, H.S.; Lim, S.; Sugano, S.; Rehan, V.K.; Xiao, G.; Lee, W.N. Compartmentalization of stearoyl-CoA desaturase enzyme-1 activity in HepG2 cells (2008), J. Lipid Res., 49, 2124-2134.
[Paillard 2008] Paillard, F.; Catheline, D.; Duff, F.L.; Bouriel, M.; Deugnier, Y.; Pouchard, M.; Daubert, J.C.; Legrand, P. Plasma palmitoleic acid, a product of stearoyl-coA desaturase activity, is an independent marker of triglyceridemia and abdominal adiposity (2008), Nutr. Metab. Cardiovasc. Dis., 18, 436-440.
[Koltun 2009a] Koltun, D.O.; Parkhill, E.Q.; Vasilevich, N.I.; Glushkov, A.I.; Zilbershtein, T.M.; Ivanov, A.V.; Cole, A.G.; Henderson, I.; Zautke, N.A.; Brunn, S.A.; Mollova, N.; Leung, K.; Chisholm, J.W.; Zablocki, J. Novel, potent, selective, and metabolically stable stearoyl-CoA desaturase (SCD) inhibitors (2009), Bioorg. Med. Chem. Lett., 19, 2048-2052.
[Koltun 2009b] Koltun, D.O.; Vasilevich, N.I.; Parkhill, E.Q.; Glushkov, A.I.; Zilbershtein, T.M.; Mayboroda, E.I.; Boze, M.A.; Cole, A.G.; Henderson, I.; Zautke, N.A.; Brunn, S.A.; Chu, N.; Hao, J.; Mollova, N.; Leung, K.; Chisholm, J.W.; Zablocki, J. Orally bioavailable, liver-selective stearoyl-CoA desaturase (SCD) inhibitors (2009), Bioorg. Med. Chem. Lett., 19, 3050-3053.
[Uto 2009a] Uto, Y.; Ogata, T.; Harada, J.; Kiyotsuka, Y.; Ueno, Y.; Miyazawa, Y.; Kurata, H.; Deguchi, T.; Watanabe, N.; Takagi, T.; Wakimoto, S.; Okuyama, R.; Abe, M.; Kurikawa, N.; Kawamura, S.; Yamato, M.; Osumi, J. Novel and potent inhibitors of stearoyl-CoA desaturase-1. Part I: Discovery of 3-(2-hydroxyethoxy)-4-methoxy-N-[5-(3-trifluoromethylbenzyl)thiazol-2-yl]benzamide (2009), Bioorg. Med. Chem. Lett., 19, 4151-4158.
[Uto 2009b] Uto, Y.; Ogata, T.; Kiyotsuka, Y.; Miyazawa, Y.; Ueno, Y.; Kurata, H.; Deguchi, T.; Yamada, M.; Watanabe, N.; Takagi, T.; Wakimoto, S.; Okuyama, R.; Konishi, M.; Kurikawa, N.; Kono, K.; Osumi, J. Novel and potent inhibitors of stearoyl-CoA desaturase-1. Part II: Identification of 4-ethylamino-3-(2-hydroxyethoxy)-N-[5-(3-trifluoromethylbenzyl)thiazol-2-yl]benzamide and its biological evaluation (2009), Bioorg. Med. Chem. Lett., 19, 4159-4166.
[Li 2009a] Li, C.S.; Belair, L.; Guay, J.; Murgasva, R.; Sturkenboom, W.; Ramtohul, Y.K.; Zhang, L.; Huang, Z. Thiazole analog as stearoyl-CoA desaturase 1 inhibitor (2009), Bioorg. Med. Chem. Lett., 19, 5214-5217.
[Liu 2009] Liu, G. Stearoyl-CoA desaturase inhibitors: update on patented compounds (2009), Expert Opin. Ther. Pat., 19, 1169-1191.
[Gratraud 2009] Gratraud, P.; Huws, E.; Falkard, B.; Adjalley, S.; Fidock, D.A.; Berry, L.; Jacobs, W.R.; Baird, M.S.; Vial, H.; Kremer, L. Oleic acid biosynthesis in Plasmodium falciparum: Characterization of the stearoyl-CoA desaturase and investigation as a potential therapeutic target (2009), PLoS ONE, 4, e6889.
[Reh 2008] Reh, R.; Ozols, J.; Clement, B. Involvement of stearoyl-CoA desaturase in the reduction of amidoxime prodrugs (2008), Xenobiotica, 38, 1177-1190.
[Igal 2010] Igal, R.A. Stearoyl-CoA desaturase-1: a novel key player in the mechanisms of cell proliferation, programmed cell death and transformation to cancer (2010), Carcinogenesis, 31, 1509-1515.
[Ramtohul 2011] Ramtohul, Y.K.; Powell, D.; Leclerc, J.P.; Leger, S.; Oballa, R.; Black, C.; Isabel, E.; Li, C.S.; Crane, S.; Robichaud, J.; Guay, J.; Guiral, S.; Zhang, L.; Huang, Z. Bicyclic heteroaryl inhibitors of stearoyl-CoA desaturase: from systemic to liver-targeting inhibitors (2011), Bioorg. Med. Chem. Lett., 21, 5692-5696.
[Matter 2013] Matter, H.; Zoller, G.; Herling, A.W.; Sanchez-Arias, J.A.; Philippo, C.; Namane, C.; Kohlmann, M.; Pfenninger, A.; Voss, M.D. Benzimidazole-carboxamides as potent and bioavailable stearoyl-CoA desaturase (SCD1) inhibitors from ligand-based virtual screening and chemical optimization (2013), Bioorg. Med. Chem. Lett., 23, 1817-1822.
[Yang 2013] Yang, S.M.; Tang, Y.; Zhang, R.; Lu, H.; Kuo, G.H.; Gaul, M.D.; Li, Y.; Ho, G.; Conway, J.G.; Liang, Y.; Lenhard, J.M.; Demarest, K.T.; Murray, W.V. 4-Bicyclic heteroaryl-piperidine derivatives as potent, orally bioavailable stearoyl-CoA desaturase-1 (SCD1) inhibitors. Part 1: urea-based analogs (2013), Bioorg. Med. Chem. Lett., 23, 6773-6776.
[Koeberle 2016] Koeberle, A.; Loeser, K.; Thuermer, M. Stearoyl-CoA desaturase-1 and adaptive stress signaling (2016), Biochim. Biophys. Acta, 1861, 1719-1726 .
[Aardema 2017] Aardema, H.; van Tol, H.T.A.; Wubbolts, R.W.; Brouwers, J.F.H.M.; Gadella, B.M.; Roelen, B.A.J. Stearoyl-CoA desaturase activity in bovine cumulus cells protects the oocyte against saturated fatty acid stress (2017), Biol. Reprod., 96, 982-992 .
[Sun 2015] Sun, S.; Zhang, Z.; Pokrovskaia, N.; Chowdhury, S.; Jia, Q.; Chang, E.; Khakh, K.; Kwan, R.; McLaren, D.G.; Radomski, C.C.; Ratkay, L.G.; Fu, J.; Dales, N.A.; Winther, M.D. Discovery of triazolone derivatives as novel, potent stearoyl-CoA desaturase-1 (SCD1) inhibitors (2015), Bioorg. Med. Chem., 23, 455-465 .
[Iwai 2016] Iwai, T.; Kume, S.; Chin-Kanasaki, M.; Kuwagata, S.; Araki, H.; Takeda, N.; Sugaya, T.; Uzu, T.; Maegawa, H.; Araki, S.I. Stearoyl-CoA desaturase-1 protects cells against lipotoxicity-mediated apoptosis in proximal tubular cells (2016), Int. J. Mol. Sci., 17, E1868 .
[Jung 2016] Jung, W.; Kim, E.J.; Han, S.J.; Choi, H.G.; Kim, S. Characterization of stearoyl-CoA desaturases from a psychrophilic antarctic copepod, Tigriopus kingsejongensis (2016), Mar. Biotechnol., 18, 564-574 .
[Bai 2015] Bai, Y.; McCoy, J.G.; Levin, E.J.; Sobrado, P.; Rajashankar, K.R.; Fox, B.G.; Zhou, M. X-ray structure of a mammalian stearoyl-CoA desaturase (2015), Nature, 524, 252-256 .
[Poliakov 2017] Poliakov, E.; Samuel, W.; Duncan, T.; Gutierrez, D.B.; Mata, N.L.; Redmond, T.M. Inhibitory effects of fenretinide metabolites N-[4-methoxyphenyl]retinamide (MPR) and 4-oxo-N-(4-hydroxyphenyl)retinamide (3-keto-HPR) on fenretinide molecular targets beta-carotene oxygenase 1, stearoyl-CoA desaturase 1 and dihydroceramide DELTA4-desaturase 1 (2017), PLoS ONE, 12, e0176487 .